Data on one enzyme class from the literature (BRENDA) (part 1 of 18)
Reaction: release of a C-terminal dipeptide, oligopeptide-/-Xaa-Yaa, when Xaa is not Pro, and Yaa is neither Asp nor Glu. Thus, conversion of angiotensin I to angiotensin II, with increase in vasoconstrictor activity, but no action on angiotensin II

Enzyme: EC 3.4.15.1: peptidyl-dipeptidase A.
Class: Hydrolases > Acting on peptide bonds (peptidases) > Peptidyl-dipeptidases
Synonyms: ACE, ACE-1, ACE2, ACEI, ANCE, angiotensin 1 converting enzyme, angiotensin converting enzyme, angiotensin converting enzyme 1, angiotensin converting enzyme I, angiotensin converting enzyme inhibitor, angiotensin I converting enzyme, angiotensin I-converting enzyme, angiotensin-converting enzyme, angiotensin-converting enzyme 2, angiotensin-converting enzyme-2, angiotensin-converting-enzyme, angiotensin-I converting enzyme, angiotensin-I-converting enzyme, carboxycathepsin, carboxypeptidase, dipeptidyl, CD143, CD143 antigen, crab-ACE, DCP, Dipeptidyl carboxypeptidase, dipeptidyl carboxypeptidase I, dipeptidylcarboxypeptidase, endothelial cell peptidyl dipeptidase, gACE, germinal ACE, kinases II peptidyldipeptide hydrolase, kininase II, mACE2, More, PDH, peptidase P, peptidyl dipeptidase, peptidyl dipeptidase A, peptidyl dipeptidase I, peptidyl dipeptidase-4, peptidyl dipeptide hydrolase, peptidyl-dipeptide hydrolase, peptidyldipeptide hydrolase, rhACE2, s-ACE, sACE, sACE-1, somatic ACE, somatic angiotensin I-converting enzyme, TACE, testicular ACE, testis ACE, XcACE
Protein in Homo sapiens: studied in [Soffer 1976, Patchett 1985, Ondetti 1982, Wei 1991, Stewart 1981, Cushman 1979, Deddish 1996, Ryan 1988, Takeuchi 1989, Miska 1988, Ehlers 1988, Sakharov 1987a, Sakharov 1987b, Ehlers 1986, Erdös 1985, Lanzillo 1985, Taira 1985, Weare 1982, Corvol 1995, Takada 1981, Harris 1981, Nishimura 1978, Lanzillo 1977a, Nishimura 1977, Lanzillo 1980]; studied in [Depierre 1978, Bull 1985, Wei 1992, Soubrier 1988, Miska 1990, Baudin 1991, Jaspard 1995, Mathey 1989, Gordon 2003, Araujo 2000, Cotton 2002, Hens 2002, Hu 2001, Nikolaeva 2006, Asci 2006, Levitt 2006, Brunner 2004, Hayashi 2006, Sturrock 2004, Fleming 2006, Chen 2005, Naqvi 2005, Nielsen 2006, Rodrigues 2007, McMurray 2006]; studied in [Bowen 2008, Lam 2007, Bubbar 2007, Molteni 2006, Garcia-Pavia 2007, van der Knaap 2008, Ceconi 2007a, Murray 2007, Saha 2008, Goossens 2006, Lucas 2006, Gislason 2006, Wagner 2006, Symvoulakis 2007, Ceconi 2007b, Lew 2008, Lambert 2008, Hirota 2007, Furumatsu 2008, van Guilder 2008, Khan 2007, Kum 2008, Lakhdar 2008, Kheterpal 2008, Egan 2007]; studied in [White 2007, Dandona 2007, Doulton 2006, Laggner 2007, van de Garde 2007, Zou 2007, Kraemer 2006, Besancon 2008, Woo 2008, Liu 2009, Brugts 2008, Rafailidis 2008, Ramesar 2008, Kohlstedt 2009, Zou 2008, Pentzien 2008, Cesari 2009, Levy 2010, Milonas 2010, LaMarr 2010, Bas 2010a, Bertrand 2009, Bas 2010b, Blaes 2010, Hoover 2010]; studied in [Fried 2009, Erdoes 2010, Yeo 2010, Adarkwah 2010, Nogata 2009, Escudero 2010, Balti 2010, Udenigwe 2010, Wang 2010, Kim 2009a, Kim 2009b, Wijesekara 2010, Tiryaki 2010, Kolesnyk 2010, Jimsheena 2010, Wu 2010, Sinka 2012, Namazi 2014, Lo 2013, Darewicz 2014, Hocharoen 2013]; ACE (P12821) [Natesh 2003, Corradi 2007, Papakyriakou 2007, Corradi 2006, Kohlstedt 2006, Watermeyer 2008, Watermeyer 2010, Gordon 2010, Masuyer 2014, Masuyer 2012, Rutkowska-Zapala 2015, Bhaskar 2019, Kryukova 2015, Lubbe 2022]; recombinant [Farias 2006]; ACE (P12821) (testis-specific isoform precursor) [Woodman 2006]; ACE (P12821) (recombinant ACE construct tACEDELTA36NJ) [Redelinghuys 2006]; ACE2 (Q9BYF1) (ACE2 (Q9BYF1): precursor) [Deaton 2008a]; ACE2 (Q9BYF1) [Deaton 2008b]; patients with congestive heart failure [Oyama 2006]; patients taking angiotensin-converting enzyme inhibitor therapy [Morawietz 2006]; ACE (P12821) (precursor) [Andujar-Sanchez 2007, Vamvakas 2007]; children and young people with IgA nephropathy and moderate proteinuria [Coppo 2007]; hypertensive patients of African ancestry [Woodiwiss 2006]

References:
[Soffer 1976] Soffer, R.L. Angiotensin-converting enzyme and the regulation of vasoactive peptides (1976), Annu. Rev. Biochem., 45, 73-94.
[Patchett 1985] Patchett, A.A.; Cordes, E.H. The design and properties of N-carboxyalkyldipeptide inhibitors of angiotensin-converting enzyme (1985), Adv. Enzymol. Relat. Areas Mol. Biol., 57, 1-84.
[Ondetti 1982] Ondetti, M.A.; Cushman, D.W. Enzymes of the renin-angiotensin system and their inhibitors (1982), Annu. Rev. Biochem., 51, 283-308.
[Wei 1991] Wei, L.; Alhenc-Gelas, F.; Soubrier, F.; Michaud, A.; Corvol, P.; Clauser, E. Expression and characterization of recombinant human angiotensin I-converting enzyme. Evidence for a C-terminal transmembrane anchor and for a proteolytic processing of the secreted recombinant and plasma enzymes (1991), J. Biol. Chem., 266, 5540-5546.
[Stewart 1981] Stewart, T.A.; Weare, J.A.; Erdös, E.G. Human peptidyl dipeptidase (converting enzyme, kininase II) (1981), Methods Enzymol., 80, 450-460.
[Cushman 1979] Cushman, D.W.; Cheung, H.S.; Sabo, E.F.; Rubin, B.; Ondetti, M.A. Development of specific inhibitors of angiotensin I converting enzyme (kininase II) (1979), Fed. Proc., 38, 2778-2782.
[Deddish 1996] Deddish, P.A.; Wang, L.X.; Jackman, H.L.; Michel, B.; Wang, J.; Skidgel, R.A.; Erdös, E.G. Single-domain angiotensin I converting enzyme (kininase II): characterization and properties (1996), J. Pharmacol. Exp. Ther., 279, 1582-1589.
[Ryan 1988] Ryan, J.W. Angiotensin-converting enzyme, dipeptidyl carboxypeptidase I, and its inhibitors (1988), Methods Enzymol., 163, 194-210.
[Takeuchi 1989] Takeuchi, K.; Shimizu, T.; Ohishi, N.; Seyama, Y.; Takaku, F.; Yotsumoto, H. Purification of human lung angiotensin-converting enzyme by high-performance liquid chromatography: properties and N-terminal amino acid sequence (1989), J. Biochem., 106, 442-445.
[Miska 1988] Miska, W.; Croseck, H.; Schill, W.B. Kininase II from human seminal plasma. Isolation and properties (1988), Biol. Chem. Hoppe-Seyler, 369, 493-496.
[Ehlers 1988] Ehlers, M.R.W.; Kirsch, R.E. Catalysis of angiotensin I hydrolysis by human angiotensin-converting enzyme: effect of chloride and pH (1988), Biochemistry, 27, 5538-5544.
[Sakharov 1987a] Sakharov, I.Y.; Danilov, S.M.; Sukhova, N.V. Isolation of human liver angiotensin-converting enzyme by chromatofocusing (1987), Anal. Biochem., 166, 14-17.
[Sakharov 1987b] Sakharov, I.Y.; Danilov, S.M.; Dukhanina, E.A. Affinity chromatography and some properties of the angiotensin-converting enzyme from human heart (1987), Biochim. Biophys. Acta, 923, 143-149.
[Ehlers 1986] Ehlers, M.R.W.; Maeder, D.L.; Kirsch, R.E. Rapid affinity chromatographic purification of human lung and kidney angiotensin-converting enzyme with the novel N-carboxyalkyl dipeptide inhibitor N-[1(S)-carboxy-5-aminopentyl]glycylglycine (1986), Biochim. Biophys. Acta, 883, 361-372.
[Erdös 1985] Erdös, E.G.; Skidgel, R.A. Structure and functions of human angiotensin I converting enzyme (kininase II) (1985), Biochem. Soc. Trans., 13, 42-44.
[Lanzillo 1985] Lanzillo, J.J.; Stevens, J.; Dasarathy, Y.; Yotsumoto, H.; Fanburg, B.L. Angiotensin-converting enzyme from human tissues. Physicochemical, catalytic, and immunological properties (1985), J. Biol. Chem., 260, 14938-14944.
[Taira 1985] Taira, H.; Mizutani, S.; Kurauchi, O.; Narita, O.; Tomoda, Y. Rapid purification of human placental angiotensin I converting enzyme by captopril affinity chromatography (1985), J. Chromatogr., 339, 399-403.
[Weare 1982] Weare, J.A.; Gafford, J.T.; Lu, H.S.; Erdös, E.G. Purification of human kidney angiotensin I converting enzyme using reverse-immunoadsorption chromatography (1982), Anal. Biochem., 123, 310-319.
[Corvol 1995] Corvol, P.; Williams, T.A.; Soubrier, F. Peptidyl dipeptidase A: angiotensin I-converting enzyme (1995), Methods Enzymol., 248, 283-305.
[Takada 1981] Takada, Y.; Hiwada, K.; Kokubu, T. Isolation and characterization of angiotensin converting enzyme from human kidney (1981), J. Biochem., 90, 1309-1319.
[Harris 1981] Harris, R.B.; Ohlsson, J.T.; Wilson, I.B. Purification of human serum angiotensin I-converting enzyme by affinity chromatography (1981), Anal. Biochem., 111, 227-234.
[Nishimura 1978] Nishimura, K.; Yoshida, N.; Hiwada, K.; Ueda, E.; Kokubu, T. Properties of three different forms of angiotensin I-converting enzyme from human lung (1978), Biochim. Biophys. Acta, 522, 229-237.
[Lanzillo 1977a] Lanzillo, J.J.; Fanburg, B.L. Angiotensin I converting enzyme from human plasma (1977), Biochemistry, 16, 5491-5495.
[Nishimura 1977] Nishimura, K.; Yoshida, N.; Hiwada, K.; Ueda, E.; Kokubu, T. Purification of angiotensin I-converting enzyme from human lung (1977), Biochim. Biophys. Acta, 483, 398-408.
[Lanzillo 1980] Lanzillo, J.J.; Polsky-Cynkin, R.; Fanburg, B.L. Large-scale purification of angiotensin I-converting enzyme from human plasma utilizing an immunoadsorbent affinity gel (1980), Anal. Biochem., 103, 400-407.
[Depierre 1978] Depierre, D.; Bargetzi, J.P.; Roth, M. Dipeptidyl carboxypeptidase from human seminal plasma (1978), Biochim. Biophys. Acta, 523, 469-476.
[Bull 1985] Bull, H.G.; Thornberry, N.A.; Cordes, E.H. Purification of angiotensin-converting enzyme from rabbit lung and human plasma by affinity chromatography (1985), J. Biol. Chem., 260, 2963-2972.
[Wei 1992] Wei, L.; Clauser, E.; Alhenc-Gelas, F.; Corvol, P. The two homologous domains of human angiotensin I-converting enzyme interact differently with competitive inhibitors (1992), J. Biol. Chem., 267, 13398-13405.
[Soubrier 1988] Soubrier, F.; Alhenc-Gelas, F.; Hubert, C.; Allegrini, J.; John, M.; Tregear, G.; Corvol., P. Two putative active centers in human angiotensin I-converting enzyme revealed by molecular cloning (1988), Proc. Natl. Acad. Sci. USA, 85, 9386-9390.
[Miska 1990] Miska, W.; Croseck, H.; Schill, W.B. Proteins of the kallikrein-kinin system in human semen. Isolation and properties of kininase II (1990), Andrologia, 22 Suppl 1, 178-184.
[Baudin 1991] Baudin, B.; Tahraoui, A.; Baumann, F.C.; Robic, D.; Drouet, L.; Legrand, Y. Purification and analysis of lung and plasma angiotensin I-converting enzyme by high-performance liquid chromatography (1991), Protein Expr. Purif., 2, 412-419.
[Jaspard 1995] Jaspard, E.; Alhenc-Gelas, F. Catalytic properties of the two active sites of angiotensin I-converting enzyme on the cell surface (1995), Biochem. Biophys. Res. Commun., 211, 528-534.
[Mathey 1989] Mathey, A.; Reuter, G. Microbial synthesis of metabolites with antihypertensive activity: aspects of fermentation derived inhibitors of angiotensin-converting enzyme (ACE) (1989), J. Basic Microbiol., 29, 623-639.
[Gordon 2003] Gordon, K.; Redelinghuys, P.; Schwager, S.L.; Ehlers, M.R.; Papageorgiou, A.C.; Natesh, R.; Acharya, K.R.; Sturrock, E.D. Deglycosylation, processing and crystallization of human testis angiotensin-converting enzyme (2003), Biochem. J., 371, 437-442.
[Araujo 2000] Araujo, M.C.; Melo, R.L.; Cesari, M.H.; Juliano, M.A.; Juliano, L.; Carmona, A.K. Peptidase specificity characterization of C- and N-terminal catalytic sites of angiotensin I-converting enzyme (2000), Biochemistry, 39, 8519-8525.
[Cotton 2002] Cotton, J.; Hayashi, M.A.F.; Cuniasse, P.; Vazeux, G.; Ianzer, D.; De Camargo, A.C.M.; Dive, V. Selective inhibition of the C-domain of angiotensin I converting enzyme by bradykinin potentiating peptides (2002), Biochemistry, 41, 6065-6071.
[Hens 2002] Hens, K.; Vandingenen, A.; Macours, N.; Baggerman, G.; Karaoglanovic, A.C.; Schoofs, L.; De Loof, A.; Huybrechts, R. Characterization of four substrates emphasizes kinetic similarity between insect and human C-domain angiotensin-converting enzyme (2002), Eur. J. Biochem., 269, 3522-3530.
[Hu 2001] Hu, J.; Igarashi, A.; Kamata, M.; Nakagawa, H. Angiotensin-converting enzyme degrades Alzheimer amyloid beta-peptide (Abeta); retards Abeta aggregation, deposition, fibril formation; and inhibits cytotoxicity (2001), J. Biol. Chem., 276, 47863-47868.
[Natesh 2003] Natesh, R.; Schwager, S.L.; Sturrock, E.D.; Acharya, K.R. Crystal structure of the human angiotensin-converting enzyme-lisinopril complex (2003), Nature, 421, 551-554.
[Nikolaeva 2006] Nikolaeva, M.A.; Balyasnikova, I.V.; Alexinskaya, M.A.; Metzger, R.; Franke, F.E.; Albrecht, R.F.2nd.; Kulakov, V.I.; Sukhikh, G.T.; Danilov, S.M. Testicular isoform of angiotensin I-converting enzyme (ACE, CD143) on the surface of human spermatozoa: revelation and quantification using monoclonal antibodies (2006), Am. J. Reprod. Immunol., 55, 54-68.
[Asci 2006] Asci, R.; Sarikaya, S.; Buyukalpelli, R.; Yilmaz, A.; Bedir, A. Somatic angiotensin converting enzyme in varicocele (2006), Arch. Androl., 52, 329-334.
[Farias 2006] Farias, S.L.; Sabatini, R.A.; Sampaio, T.C.; Hirata, I.Y.; Cezari, M.H.; Juliano, M.A.; Sturrock, E.D.; Carmona, A.K.; Juliano, L. Angiotensin I-converting enzyme inhibitor peptides derived from the endostatin-containing NC1 fragment of human collagen XVIII (2006), Biol. Chem., 387, 611-616.
[Levitt 2006] Levitt, D.G.; Schoemaker, R.C. Human physiologically based pharmacokinetic model for ACE inhibitors: ramipril and ramiprilat (2006), BMC Clin. Pharmacol., 6, 1.
[Brunner 2004] Brunner, D.B.; Desponds, G.; Biollaz, J.; Keller, I.; Ferber, F.; Gavras, H.; Brunner, H.R.; Schelling, J.L. Effect of a new angiotensin converting enzyme inhibitor MK 421 and its lysine analogue on the components of the renin system in healthy subjects. (discussion S785-777) 1981 (2004), Br. J. Clin. Pharmacol., 58, S778-784.
[Hayashi 2006] Hayashi, K.; Miyagawa, K.; Sato, K.; Ueda, R.; Dohi, Y. Temocapril, an angiotensin converting enzyme inhibitor, ameliorates age-related increase in carotid arterial stiffness in normotensive subjects (2006), Cardiology, 106, 190-194.
[Sturrock 2004] Sturrock, E.D.; Natesh, R.; van Rooyen, J.M.; Acharya, K.R. Structure of angiotensin I-converting enzyme (2004), Cell. Mol. Life Sci., 61, 2677-2686.
[Fleming 2006] Fleming, I. Signaling by the angiotensin-converting enzyme (2006), Circ. Res., 98, 887-896.
[Chen 2005] Chen, Z.; Tan, F.; Erdoes, E.G.; Deddish, P.A. Hydrolysis of angiotensin peptides by human angiotensin I-converting enzyme and the resensitization of B2 kinin receptors (2005), Hypertension, 46, 1368-1373.
[Naqvi 2005] Naqvi, N.; Liu, K.; Graham, R.M.; Husain, A. Molecular basis of exopeptidase activity in the C-terminal domain of human angiotensin I-converting enzyme: insights into the origins of its exopeptidase activity (2005), J. Biol. Chem., 280, 6669-6675.
[Nielsen 2006] Nielsen, E.W.; Gramstad, S. Angioedema from angiotensin-converting enzyme (ACE) inhibitor treated with complement 1 (C1) inhibitor concentrate (2006), Acta Anaesthesiol. Scand., 50, 120-122.
[Rodrigues 2007] Rodrigues, A.M.; Hueb, M.; Nery, A.F.; Fontes, C.J. Possible cardioprotective effect of angiotensin-converting enzyme inhibitors during treatment of American tegumentary leishmaniasis with meglumine antimoniate (2007), Acta Trop., 102, 113-118.
[McMurray 2006] McMurray, J.J.; Young, J.B.; Dunlap, M.E.; Granger, C.B.; Hainer, J.; Michelson, E.L.; Earle, S.; Olofsson, B.; Ostergren, J.; Yusuf, S.; Swedberg, K.; Pfeffer, M.A.; Pfeffer, M.A. Relationship of dose of background angiotensin-converting enzyme inhibitor to the benefits of candesartan in the Candesartan in heart failure: assessment of reduction in mortality and morbidity (CHARM)-added trial (2006), Am. Heart J., 151, 985-991.
[Bowen 2008] Bowen, M.E.; Ray, W.A.; Arbogast, P.G.; Ding, H.; Cooper, W.O. Increasing exposure to angiotensin-converting enzyme inhibitors in pregnancy (2008), Am. J. Obstet. Gynecol., 198, 291.e1-291.e5.
[Lam 2007] Lam, L.H.; Shimamura, T.; Sakaguchi, K.; Noguchi, K.; Ishiyama, M.; Fujimura, Y.; Ukeda, H. Assay of angiotensin I-converting enzyme-inhibiting activity based on the detection of 3-hydroxybutyric acid (2007), Anal. Biochem., 364, 104-111.
[Bubbar 2007] Bubbar, C.D.; Blackburn, D.F.; Wilson, M.P.; Wilson, T.W. Angiotensin-converting enzyme inhibitors and angiotensin receptor blockers in hypertension due to primary aldosteronism: a case for exclusion (2007), Ann. Pharmacother., 41, 129-132.
[Molteni 2006] Molteni, A.; Heffelfinger, S.; Moulder, J.E.; Uhal, B.; Castellani, W.J. Potential deployment of angiotensin I converting enzyme inhibitors and of angiotensin II type 1 and type 2 receptor blockers in cancer chemotherapy (2006), Anticancer Agents Med. Chem., 6, 451-460.
[Corradi 2007] Corradi, H.R.; Chitapi, I.; Sewell, B.T.; Georgiadis, D.; Dive, V.; Sturrock, E.D.; Acharya, K.R. The structure of testis angiotensin-converting enzyme in complex with the C domain-specific inhibitor RXPA380 (2007), Biochemistry, 46, 5473-5478.
[Papakyriakou 2007] Papakyriakou, A.; Spyroulias, G.A.; Sturrock, E.D.; Manessi-Zoupa, E.; Cordopatis, P. Simulated interactions between angiotensin-converting enzyme and substrate gonadotropin-releasing hormone: novel insights into domain selectivity (2007), Biochemistry, 46, 8753-8765.
[Woodman 2006] Woodman, Z.L.; Schwager, S.L.; Redelinghuys, P.; Chubb, A.J.; van der Merwe, E.L.; Ehlers, M.R.; Sturrock, E.D. Homologous substitution of ACE C-domain regions with N-domain sequences: effect on processing, shedding, and catalytic properties (2006), Biol. Chem., 387, 1043-1051.
[Redelinghuys 2006] Redelinghuys, P.; Nchinda, A.T.; Chibale, K.; Sturrock, E.D. Novel ketomethylene inhibitors of angiotensin I-converting enzyme (ACE): inhibition and molecular modelling (2006), Biol. Chem., 387, 461-466.
[Deaton 2008a] Deaton, D.N.; Graham, K.P.; Gross, J.W.; Miller, A.B. Thiol-based angiotensin-converting enzyme 2 inhibitors: P1 modifications for the exploration of the S1 subsite (2008), Bioorg. Med. Chem. Lett., 18, 1681-1687.
[Deaton 2008b] Deaton, D.N.; Gao, E.N.; Graham, K.P.; Gross, J.W.; Miller, A.B.; Strelow, J.M. Thiol-based angiotensin-converting enzyme 2 inhibitors: P1 modifications for the exploration of the S1 subsite (2008), Bioorg. Med. Chem. Lett., 18, 732-737.
[Garcia-Pavia 2007] Garcia-Pavia, P.; Tomas, J.M.; Alonso-Pulpon, L. Late-onset angioedema due to an angiotensin-converting enzyme inhibitor (2007), Can. J. Cardiol., 23, 315-316.
[van der Knaap 2008] van der Knaap, R.; Siemes, C.; Coebergh, J.W.; van Duijn, C.M.; Hofman, A.; Stricker, B.H. Renin-angiotensin system inhibitors, angiotensin I-converting enzyme gene insertion/deletion polymorphism, and cancer: the Rotterdam study (2008), Cancer, 112, 748-757.
[Ceconi 2007a] Ceconi, C.; Francolini, G.; Bastianon, D.; Gitti, G.L.; Comini, L.; Ferrari, R. Differences in the effect of angiotensin-converting enzyme inhibitors on the rate of endothelial cell apoptosis: in vitro and in vivo studies (2007), Cardiovasc. Drugs Ther., 21, 423-429.
[Oyama 2006] Oyama, N.; Urasawa, K.; Kaneta, S.; Sakai, H.; Saito, T.; Takagi, C.; Yoshida, I.; Kitabatake, A.; Tsutsui, H. Angiotensin converting enzyme inhibitors attenuated the expression of G-protein coupled receptor kinases in heart failure patients (2006), Circ. J., 70, 362-363.
[Murray 2007] Murray, B.A.; FitzGerald, R.J. Angiotensin converting enzyme inhibitory peptides derived from food proteins: biochemistry, bioactivity and production (2007), Curr. Pharm. Des., 13, 773-791.
[Saha 2008] Saha, S.A.; Molnar, J.; Arora, R.R. Tissue angiotensin-converting enzyme inhibitors for the prevention of cardiovascular disease in patients with diabetes mellitus without left ventricular systolic dysfunction or clinical evidence of heart failure: a pooled meta-analysis of randomized place (2008), Diabetes Obes. Metab., 10, 41-52.
[Goossens 2006] Goossens, G.H.; Blaak, E.E.; Schiffers, P.M.; Saris, W.H.; Baak, M.A. Effect of short-term ACE inhibitor treatment on peripheral insulin sensitivity in obese insulin-resistant subjects (2006), Diabetologia, 49, 3009-3016.
[Lucas 2006] Lucas, C.; Christie, G.A.; Waring, W.S. Rapid onset of haemodynamic effects after angiotensin converting enzyme-inhibitor overdose: implications for initial patient triage (2006), Emerg. Med. J., 23, 854-857.
[Gislason 2006] Gislason, G.H.; Rasmussen, J.N.; Abildstrom, S.Z.; Gadsboll, N.; Buch, P.; Friberg, J.; Rasmussen, S.; Kober, L.; Stender, S.; Madsen, M.; Torp-Pedersen, C. Long-term compliance with beta-blockers, angiotensin-converting enzyme inhibitors, and statins after acute myocardial infarction (2006), Eur. Heart J., 27, 1153-1158.
[Wagner 2006] Wagner, H.; Thaller, S.; Dahse, R.; Sust, M. Biomechanical muscle properties and angiotensin-converting enzyme gene polymorphism: a model-based study (2006), Eur. J. Appl. Physiol., 98, 507-515.
[Morawietz 2006] Morawietz, H.; Rohrbach, S.; Rueckschloss, U.; Schellenberger, E.; Hakim, K.; Zerkowski, H.R.; Kojda, G.; Darmer, D.; Holtz, J. Increased cardiac endothelial nitric oxide synthase expression in patients taking angiotensin-converting enzyme inhibitor therapy (2006), Eur. J. Clin. Invest., 36, 705-712.
[Symvoulakis 2007] Symvoulakis, E.K.; Kyrmizakis, D.E.; Drivas, E.I.; Bizakis, J.; Velegrakis, G.A.; Lionis, C. Angiotensin-converting enzyme inhibitor (ACE-I) - and angiotensin receptor blocker (ARB)-related angioedema: a neglected issue in daily practice in Greece (2007), Eur. J. Gen. Pract., 13, 239-241.
[Ceconi 2007b] Ceconi, C.; Francolini, G.; Olivares, A.; Comini, L.; Bachetti, T.; Ferrari, R. Angiotensin-converting enzyme (ACE) inhibitors have different selectivity for bradykinin binding sites of human somatic ACE (2007), Eur. J. Pharmacol., 577, 1-6.
[Lew 2008] Lew, R.A.; Warner, F.J.; Hanchapola, I.; Yarski, M.A.; Manohar, J.; Burrell, L.M.; Smith, A.I. Angiotensin-converting enzyme 2 catalytic activity in human plasma is masked by an endogenous inhibitor (2008), Exp. Physiol., 93, 685-693.
[Andujar-Sanchez 2007] Andujar-Sanchez, M.; Jara-Perez, V.; Camara-Artigas, A. Thermodynamic determination of the binding constants of angiotensin-converting enzyme inhibitors by a displacement method (2007), FEBS Lett., 581, 3449-3454.
[Lambert 2008] Lambert, D.W.; Clarke, N.E.; Hooper, N.M.; Turner, A.J. Calmodulin interacts with angiotensin-converting enzyme-2 (ACE2) and inhibits shedding of its ectodomain (2008), FEBS Lett., 582, 385-390.
[Hirota 2007] Hirota, T.; Ohki, K.; Kawagishi, R.; Kajimoto, Y.; Mizuno, S.; Nakamura, Y.; Kitakaze, M. Casein hydrolysate containing the antihypertensive tripeptides Val-Pro-Pro and Ile-Pro-Pro improves vascular endothelial function independent of blood pressure-lowering effects: contribution of the inhibitory action of angiotensin-converting enzyme (2007), Hypertens. Res., 30, 489-496.
[Furumatsu 2008] Furumatsu, Y.; Nagasawa, Y.; Tomida, K.; Mikami, S.; Kaneko, T.; Okada, N.; Tsubakihara, Y.; Imai, E.; Shoji, T. Effect of renin-angiotensin-aldosterone system triple blockade on non-diabetic renal disease: addition of an aldosterone blocker, spironolactone, to combination treatment with an angiotensin-converting enzyme inhibitor and angiotensin II receptor blocker (2008), Hypertens. Res., 31, 59-67.
[van Guilder 2008] van Guilder, G.P.; Pretorius, M.; Luther, J.M.; Byrd, J.B.; Hill, K.; Gainer, J.V.; Brown, N.J. Bradykinin type 2 receptor BE1 genotype influences bradykinin-dependent vasodilation during angiotensin-converting enzyme inhibition (2008), Hypertension, 51, 454-459.
[Khan 2007] Khan, M.U.; Baig, M.A.; Javed, R.A.; Ali, S.; Qamar, U.R.; Vasavada, B.C.; Khan, I.A. Benazepril induced isolated visceral angioedema: a rare and under diagnosed adverse effect of angiotensin converting enzyme inhibitors (2007), Int. J. Cardiol., 118, e68-e69.
[Kum 2008] Kum, L.C.; Yip, G.W.; Lee, P.W.; Lam, Y.Y.; Wu, E.B.; Chan, A.K.; Fung, J.W.; Chan, J.Y.; Zhang, Q.; Kong, S.L.; Yu, C.M. Comparison of angiotensin-converting enzyme inhibitor alone and in combination with irbesartan for the treatment of heart failure (2008), Int. J. Cardiol., 125, 16-21.
[Coppo 2007] Coppo, R.; Peruzzi, L.; Amore, A.; Piccoli, A.; Cochat, P.; Stone, R.; Kirschstein, M.; Linne, T. IgACE: a placebo-controlled, randomized trial of angiotensin-converting enzyme inhibitors in children and young people with IgA nephropathy and moderate proteinuria (2007), J. Am. Soc. Nephrol., 18, 1880-1888.
[Lakhdar 2008] Lakhdar, R.; Al-Mallah, M.H.; Lanfear, D.E. Safety and tolerability of angiotensin-converting enzyme inhibitor versus the combination of angiotensin-converting enzyme inhibitor and angiotensin receptor blocker in patients with left ventricular dysfunction: a systematic review and meta-analysis of randomized controled trials (2008), J. Card. Fail., 14, 181-188.
[Kheterpal 2008] Kheterpal, S.; Khodaparast, O.; Shanks, A.; OReilly, M.; Tremper, K.K. Chronic angiotensin-converting enzyme inhibitor or angiotensin receptor blocker therapy combined with diuretic therapy is associated with increased episodes of hypotension in noncardiac surgery (2008), J. Cardiothorac. Vasc. Anesth., 22, 180-186.
[Egan 2007] Egan, B.M. Combination therapy with an angiotensin-converting enzyme inhibitor and a calcium channel blocker (2007), J. Clin. Hypertens., 9, 783-789.
[White 2007] White, W.B. Angiotensin-converting enzyme inhibitors in the treatment of hypertension: an update (2007), J. Clin. Hypertens., 9, 876-882.
[Dandona 2007] Dandona, P.; Dhindsa, S.; Ghanim, H.; Chaudhuri, A. Angiotensin II and inflammation: the effect of angiotensin-converting enzyme inhibition and angiotensin II receptor blockade (2007), J. Hum. Hypertens., 21, 20-27.
[Woodiwiss 2006] Woodiwiss, A.J.; Nkeh, B.; Samani, N.J.; Badenhorst, D.; Maseko, M.; Tiago, A.D.; Candy, G.P.; Libhaber, E.; Sareli, P.; Brooksbank, R.; Norton, G.R. Functional variants of the angiotensinogen gene determine antihypertensive responses to angiotensin-converting enzyme inhibitors in subjects of African origin (2006), J. Hypertens., 24, 1057-1064.
[Doulton 2006] Doulton, T.W.; Saggar-Malik, A.K.; He, F.J.; Carney, C.; Markandu, N.D.; Sagnella, G.A.; MacGregor, G.A. The effect of sodium and angiotensin-converting enzyme inhibition on the classic circulating renin-angiotensin system in autosomal-dominant polycystic kidney disease patients (2006), J. Hypertens., 24, 939-945.
[Laggner 2007] Laggner, H.; Hermann, M.; Esterbauer, H.; Muellner, M.K.; Exner, M.; Gmeiner, B.M.; Kapiotis, S. The novel gaseous vasorelaxant hydrogen sulfide inhibits angiotensin-converting enzyme activity of endothelial cells (2007), J. Hypertens., 25, 2100-2104.
[van de Garde 2007] van de Garde, E.M.; Souverein, P.C.; Hak, E.; Deneer, V.H.; van den Bosch, J.M.; Leufkens, H.G. Angiotensin-converting enzyme inhibitor use and protection against pneumonia in patients with diabetes (2007), J. Hypertens., 25, 235-239.
[Corradi 2006] Corradi, H.R.; Schwager, S.L.; Nchinda, A.T.; Sturrock, E.D.; Acharya, K.R. Crystal structure of the N domain of human somatic angiotensin I-converting enzyme provides a structural basis for domain-specific inhibitor design (2006), J. Mol. Biol., 357, 964-974.
[Zou 2007] Zou, K.; Yamaguchi, H.; Akatsu, H.; Sakamoto, T.; Ko, M.; Mizoguchi, K.; Gong, J.S.; Yu, W.; Yamamoto, T.; Kosaka, K.; Yanagisawa, K.; Michikawa, M. Angiotensin-converting enzyme converts amyloid beta-protein 1-42 (Abeta(1-42)) to Abeta(1-40), and its inhibition enhances brain Abeta deposition (2007), J. Neurosci., 27, 8628-8635.
[Vamvakas 2007] Vamvakas, S.S.; Leondiadis, L.; Pairas, G.; Manessi-Zoupa, E.; Spyroulias, G.A.; Cordopatis, P. Expression, purification, and physicochemical characterization of the N-terminal active site of human angiotensin-I converting enzyme (2007), J. Pept. Sci., 13, 31-36.
[Kohlstedt 2006] Kohlstedt, K.; Gershome, C.; Friedrich, M.; Mueller-Esterl, W.; Alhenc-Gelas, F.; Busse, R.; Fleming, I. Angiotensin-converting enzyme (ACE) dimerization is the initial step in the ACE inhibitor-induced ACE signaling cascade in endothelial cells (2006), Mol. Pharmacol., 69, 1725-1732.
[Kraemer 2006] Kraemer, H.H.; Schmidt, K.; Leis, S.; Schmelz, M.; Sommer, C.; Birklein, F. Angiotensin converting enzyme has an inhibitory role in CGRP metabolism in human skin (2006), Peptides, 27, 917-920.
[Besancon 2008] Besancon, J.F.; Lagarce, L.; Diquet, B.; Laine-Cessac, P. Study of the use of a spironolactone and angiotensin-converting enzyme inhibitor combination: a population-based analysis (2008), Pharmacoepidemiol. Drug Saf., 17, 172-179.
[Woo 2008] Woo, K.T.; Lau, Y.K.; Chan, C.M.; Wong, K.S. Angiotensin-converting enzyme inhibitor versus angiotensin 2 receptor antagonist therapy and the influence of angiotensin-converting enzyme gene polymorphism in IgA nephritis (2008), Ann. Acad. Med. Singap., 37, 372-376.
[Watermeyer 2008] Watermeyer, J.M.; Kroeger, W.L.; O'Neill, H.G.; Sewell, B.T.; Sturrock, E.D. Probing the basis of domain-dependent inhibition using novel ketone inhibitors of angiotensin-converting enzyme (2008), Biochemistry, 47, 5942-5950.
[Liu 2009] Liu, H.W.; Cheng, B.; Li, J.F.; Wu, H.J.; Li, K.Y.; Sun, T.Z.; Fu, X.B. Characterization of angiotensin-converting enzyme expression during epidermis morphogenesis in humans: a potential marker for epidermal stem cells (2009), Br. J. Dermatol., 160, 250-258.
[Brugts 2008] Brugts, J.J.; Danser, A.H.; de Maat, M.P.; den Uil, C.A.; Boersma, E.; Ferrari, R.; Simoons, M.L. Pharmacogenetics of ACE inhibition in stable coronary artery disease: steps towards tailored drug therapy (2008), Curr. Opin. Cardiol., 23, 296-301.
[Rafailidis 2008] Rafailidis, P.I.; Matthaiou, D.K.; Varbobitis, I.; Falagas, M.E. Use of ACE inhibitors and risk of community-acquired pneumonia: a review (2008), Eur. J. Clin. Pharmacol., 64, 565-573.
[Ramesar 2008] Ramesar, S.; Baijnath, H.; Govender, T.; Mackraj, I. Angiotensin I-converting enzyme inhibitor activity of nutritive plants in KwaZulu-Natal (2008), J. Med. Food, 11, 331-336.
[Kohlstedt 2009] Kohlstedt, K.; Gershome, C.; Trouvain, C.; Hofmann, W.K.; Fichtlscherer, S.; Fleming, I. Angiotensin-converting enzyme (ACE) inhibitors modulate cellular retinol-binding protein 1 and adiponectin expression in adipocytes via the ACE-dependent signaling cascade (2009), Mol. Pharmacol., 75, 685-692.
[Zou 2008] Zou, K.; Michikawa, M. Angiotensin-converting enzyme as a potential target for treatment of Alzheimer's disease: inhibition or activation? (2008), Rev. Neurosci., 19, 203-212.
[Pentzien 2008] Pentzien, A.K.; Meisel, H. Transepithelial transport and stability in blood serum of angiotensin-I-converting enzyme inhibitory dipeptides (2008), Z. Naturforsch. C, 63, 451-459.
[Cesari 2009] Cesari, M.; Kritchevsky, S.B.; Atkinson, H.H.; Penninx, B.W.; Di Bari, M.; Tracy, R.P.; Pahor, M. Angiotensin-converting enzyme inhibition and novel cardiovascular risk biomarkers: results from the trial of angiotensin converting enzyme inhibition and novel cardiovascular risk factors (TRAIN) study (2009), Am. Heart J., 157, 334e1-334e8.
[Levy 2010] Levy, P.D.; Nandyal, D.; Welch, R.D.; Sun, J.L.; Pieper, K.; Ghali, J.K.; Fonarow, G.C.; Gheorgiade, M.; OConnor, C.M. Does aspirin use adversely influence intermediate-term postdischarge outcomes for hospitalized patients who are treated with angiotensin-converting enzyme inhibitors or angiotensin receptor blockers? Organized Program to Facilitate Life-Saving Treatment in Hospitalized Patients with Heart Failure (OPTIMIZE-HF) (2010), Am. Heart J., 159, 222-230.e2.
[Milonas 2010] Milonas, C.; Jernberg, T.; Lindbaeck, J.; Agewall, S.; Wallentin, L.; Stenestrand, U.; Stenestrand, U. Effect of angiotensin-converting enzyme inhibition on one-year mortality and frequency of repeat acute myocardial infarction in patients with acute myocardial infarction (2010), Am. J. Cardiol., 105, 1229-1234.
[LaMarr 2010] LaMarr, B.; Valdez, C.; Driscoll, K.; Ryan, M. Influence of pharmacist intervention on prescribing of angiotensin-converting-enzyme inhibitors, angiotensin II-receptor blockers, and aspirin for diabetic patients (2010), Am. J. Health Syst. Pharm., 67, 290-294.
[Bas 2010a] Bas, M.; Greve, J.; Stelter, K.; Bier, H.; Stark, T.; Hoffmann, T.K.; Kojda, G. Therapeutic efficacy of icatibant in angioedema induced by angiotensin-converting enzyme inhibitors: a case series (2010), Ann. Emerg. Med., 56, 278-282.
[Bertrand 2009] Bertrand, M.E.; Fox, K.M.; Remme, W.J.; Ferrari, R.; Simoons, M.L. Angiotensin-converting enzyme inhibition with perindopril in patients with prior myocardial infarction and/or revascularization: a subgroup analysis of the EUROPA trial (2009), Arch. Cardiovasc. Dis., 102, 89-96.
[Watermeyer 2010] Watermeyer, J.M.; Kroeger, W.L.; ONeill, H.G.; Sewell, B.T.; Sturrock, E.D. Characterization of domain-selective inhibitor binding in angiotensin-converting enzyme using a novel derivative of lisinopril (2010), Biochem. J., 428, 67-74.
[Bas 2010b] Bas, M.; Hoffmann, T.K.; Tiemann, B.; Dao, V.T.; Bantis, C.; Balz, V.; Schultz-Coulon, H.J.; Stark, T.; Schuler, P.; Greve, J.; Ivens, K.; Bier, H.; Kojda, G. Potential genetic risk factors in angiotensin-converting enzyme-inhibitor-induced angio-oedema (2010), Br. J. Clin. Pharmacol., 69, 179-186.
[Blaes 2010] Blaes, A.H.; Gaillard, P.; Peterson, B.A.; Yee, D.; Virnig, B. Angiotensin converting enzyme inhibitors may be protective against cardiac complications following anthracycline chemotherapy (2010), Breast Cancer Res. Treat., 122, 585-593.
[Hoover 2010] Hoover, T.; Lippmann, M.; Grouzmann, E.; Marceau, F.; Herscu, P. Angiotensin converting enzyme inhibitor induced angio-oedema: a review of the pathophysiology and risk factors (2010), Clin. Exp. Allergy, 40, 50-61.
[Fried 2009] Fried, L.F.; Duckworth, W.; Zhang, J.H.; OConnor, T.; Brophy, M.; Emanuele, N.; Huang, G.D.; McCullough, P.A.; Palevsky, P.M.; Seliger, S.; Warren, S.R.; Peduzzi, P.; Peduzzi, P. Design of combination angiotensin receptor blocker and angiotensin-converting enzyme inhibitor for treatment of diabetic nephropathy (VA NEPHRON-D) (2009), Clin. J. Am. Soc. Nephrol., 4, 361-368.
[Erdoes 2010] Erdoes, E.G.; Tan, F.; Skidgel, R.A. Angiotensin I-converting enzyme inhibitors are allosteric enhancers of kinin B1 and B2 receptor function (2010), Hypertension, 55, 214-220.
[Yeo 2010] Yeo, S.K.; Liong, M.T. Angiotensin I-converting enzyme inhibitory activity and bioconversion of isoflavones by probiotics in soymilk supplemented with prebiotics (2010), Int. J. Food Sci. Nutr., 61, 161-181.
[Adarkwah 2010] Adarkwah, C.C.; Gandjour, A. Cost-effectiveness of angiotensin-converting enzyme inhibitors and angiotensin II receptor blockers in newly diagnosed type 2 diabetes in Germany (2010), Int. J. Technol. Assess. Health Care, 26, 62-70.
[Nogata 2009] Nogata, Y.; Nagamine, T.; Yanaka, M.; Ohta, H. Angiotensin I converting enzyme inhibitory peptides produced by autolysis reactions from wheat bran (2009), J. Agric. Food Chem., 57, 6618-6622.
[Escudero 2010] Escudero, E.; Sentandreu, M.A.; Arihara, K.; Toldra, F. Angiotensin I-converting enzyme inhibitory peptides generated from in vitro gastrointestinal digestion of pork meat (2010), J. Agric. Food Chem., 58, 2895-2901.
[Balti 2010] Balti, R.; Nedjar-Arroume, N.; Adje, E.Y.; Guillochon, D.; Nasri, M. Analysis of novel angiotensin I-converting enzyme inhibitory peptides from enzymatic hydrolysates of cuttlefish (Sepia officinalis) muscle proteins (2010), J. Agric. Food Chem., 58, 3840-3846.
[Udenigwe 2010] Udenigwe, C.C.; Aluko, R.E. Antioxidant and angiotensin converting enzyme-inhibitory properties of a flaxseed protein-derived high Fischer ratio peptide mixture (2010), J. Agric. Food Chem., 58, 4762-4768.
[Wang 2010] Wang, S.R.; Chen, C.; Xiong, M.J.; Wu, L.P.; Ye, L.M. Quantitative retention-activity relationship models of angiotensin converting enzyme inhibitors using biopartitioning micellar chromatography (2010), J. Chromatogr. Sci., 48, 134-139.
[Kim 2009a] Kim, T.B.; Oh, S.Y.; Park, H.K.; Jeon, S.G.; Chang, Y.S.; Lee, K.Y.; Cho, Y.S.; Chae, I.H.; Kim, Y.K.; Cho, S.H.; Moon, H.B.; Min, K.U.; Kim, Y.Y. Polymorphisms in the neurokinin-2 receptor gene are associated with angiotensin-converting enzyme inhibitor-induced cough (2009), J. Clin. Pharm. Ther., 34, 457-464.
[Kim 2009b] Kim, K.H.; Jeong, M.H.; Cho, S.H.; Moon, J.Y.; Hong, Y.J.; Park, H.W.; Kim, J.H.; Ahn, Y.; Cho, J.G.; Park, J.C.; Kang, J.C. Clinical effects of calcium channel blocker and Angiotensin converting enzyme inhibitor on endothelial function and arterial stiffness in patients with angina pectoris (2009), J. Korean Med. Sci., 24, 223-231.
[Wijesekara 2010] Wijesekara, I.; Kim, S.K. Angiotensin-I-converting enzyme (ACE) inhibitors from marine resources: prospects in the pharmaceutical industry (2010), Mar. Drugs, 8, 1080-1093.
[Tiryaki 2010] Tiryaki, O.; Usalan, C.; Buyukhatipoglu, H. Effect of combined angiotensin-converting enzyme and aldosterone inhibition on plasma plasminogen activator inhibitor type 1 levels in chronic hypertensive patients (2010), Nephrology, 15, 211-215.
[Kolesnyk 2010] Kolesnyk, I.; Struijk, D.G.; Dekker, F.W.; Krediet, R.T. Effects of angiotensin-converting enzyme inhibitors and angiotensin II receptor blockers in patients with chronic kidney disease (2010), Neth. J. Med., 68, 15-23.
[Jimsheena 2010] Jimsheena, V.K.; Gowda, L.R. Arachin derived peptides as selective angiotensin I-converting enzyme (ACE) inhibitors: structure-activity relationship (2010), Peptides, 31, 1165-1176.
[Wu 2010] Wu, C.K.; Luo, J.L.; Tsai, C.T.; Huang, Y.T.; Cheng, C.L.; Lee, J.K.; Lin, L.Y.; Lin, J.W.; Hwang, J.J.; Chiang, F.T. Demonstrating the pharmacogenetic effects of angiotensin-converting enzyme inhibitors on long-term prognosis of diastolic heart failure (2010), Pharmacogenomics J., 10, 46-53.
[Gordon 2010] Gordon, K.; Balyasnikova, I.V.; Nesterovitch, A.B.; Schwartz, D.E.; Sturrock, E.D.; Danilov, S.M. Fine epitope mapping of monoclonal antibodies 9B9 and 3G8 to the N domain of angiotensin-converting enzyme (CD143) defines a region involved in regulating angiotensin-converting enzyme dimerization and shedding (2010), Tissue Antigens, 75, 136-150.
[Sinka 2012] Sinka, L.; Biasch, K.; Khazaal, I.; Peault, B.; Tavian, M. Angiotensin-converting enzyme (CD143) specifies emerging lympho-hematopoietic progenitors in the human embryo (2012), Blood, 119, 3712-3723.
[Namazi 2014] Namazi, M.; Ashraf, A.; Handjani, F.; Eftekhar, E.; Kalafi, A. Angiotensin converting enzyme activity in alopecia areata (2014), Enzyme Res., 2014, 694148.
[Lo 2013] Lo, J.; Patel, V.B.; Wang, Z.; Levasseur, J.; Kaufman, S.; Penninger, J.M.; Oudit, G.Y. Angiotensin-converting enzyme 2 antagonizes angiotensin II-induced pressor response and NADPH oxidase activation in Wistar-Kyoto rats and spontaneously hypertensive rats (2013), Exp. Physiol., 98, 109-122.
[Masuyer 2014] Masuyer, G.; Akif, M.; Czarny, B.; Beau, F.; Schwager, S.L.; Sturrock, E.D.; Isaac, R.E.; Dive, V.; Acharya, K.R. Crystal structures of highly specific phosphinic tripeptide enantiomers in complex with the angiotensin-I converting enzyme (2014), FEBS J., 281, 943-956.
[Darewicz 2014] Darewicz, M.; Borawska, J.; Vegarud, G.E.; Minkiewicz, P.; Iwaniak, A. Angiotensin I-converting enzyme (ACE) inhibitory activity and ACE inhibitory peptides of salmon (Salmo salar) protein hydrolysates obtained by human and porcine gastrointestinal enzymes (2014), Int. J. Mol. Sci., 15, 14077-14101.
[Hocharoen 2013] Hocharoen, L.; Joyner, J.C.; Cowan, J.A. N- versus C-domain selectivity of catalytic inactivation of human angiotensin converting enzyme by lisinopril-coupled transition metal chelates (2013), J. Med. Chem., 56, 9826-9836.
[Masuyer 2012] Masuyer, G.; Schwager, S.L.; Sturrock, E.D.; Isaac, R.E.; Acharya, K.R. Molecular recognition and regulation of human angiotensin-I converting enzyme (ACE) activity by natural inhibitory peptides (2012), Sci. Rep., 2, 717.
[Rutkowska-Zapala 2015] Rutkowska-Zapala, M.; Suski, M.; Szatanek, R.; Lenart, M.; Weglarczyk, K.; Olszanecki, R.; Grodzicki, T.; Strach, M.; Gasowski, J.; Siedlar, M. Human monocyte subsets exhibit divergent angiotensin I-converting activity (2015), Clin. Exp. Immunol., 181, 126-132 .
[Bhaskar 2019] Bhaskar, B.; Ananthanarayan, L.; Jamdar, S.N. Effect of enzymatic hydrolysis on the functional, antioxidant, and angiotensin I-converting enzyme (ACE) inhibitory properties of whole horse gram flour (2019), Food Sci. Biotechnol., 28, 43-52 .
[Kryukova 2015] Kryukova, O.V.; Tikhomirova, V.E.; Golukhova, E.Z.; Evdokimov, V.V.; Kalantarov, G.F.; Trakht, I.N.; Schwartz, D.E.; Dull, R.O.; Gusakov, A.V.; Uporov, I.V.; Kost, O.A.; Danilov, S.M. Tissue specificity of human angiotensin I-converting enzyme (2015), PLoS ONE, 10, e0143455 .
[Lubbe 2022] Lubbe, L.; Sewell, B.T.; Woodward, J.D.; Sturrock, E.D. Cryo-EM reveals mechanisms of angiotensin I-converting enzyme allostery and dimerization (2022), EMBO J., 41, e110550 .